MNXR157696: Galactolipid galactosyltransferase(18:1(9Z)/16:2(9Z,12Z))

Reaction: 1,2-Diacyl-sn-glycerol(20:5(5Z,8Z,11Z,14Z,17Z)/16:1(9Z)) + Digalactosyl-diacylglycerol(18:1(9Z)/16:2(9Z,12Z)) = 1,2-Diacyl-3-O-galactosyl-sn-glycerol(18:1(9Z)/16:2(9Z,12Z)) + 1,2-Diacyl-3-O-galactosyl-sn-glycerol(20:5(5Z,8Z,11Z,14Z,17Z)/16:1(9Z))
Not balanced or not checked.
Compounds:
- 1,2-Diacyl-sn-glycerol(20:5(5Z,8Z,11Z,14Z,17Z)/16:1(9Z)) (MNXM1091564; biggM:12dgr205n31619Z)
- Digalactosyl-diacylglycerol(18:1(9Z)/16:2(9Z,12Z)) (MNXM1092841; biggM:dgdg1819Z162n4)
- 1,2-Diacyl-3-O-galactosyl-sn-glycerol(18:1(9Z)/16:2(9Z,12Z)) (MNXM1093374; biggM:mgdg1819Z162n4)
- 1,2-Diacyl-3-O-galactosyl-sn-glycerol(20:5(5Z,8Z,11Z,14Z,17Z)/16:1(9Z)) (MNXM1093378; biggM:mgdg205n31619Z)

The same reaction in each source database:
- BiGG GGGT_OLE_HDDE_8_h (Galactolipid galactosyltransferase(18:1(9Z)/16:2(9Z,12Z))): 1,2-Diacyl-sn-glycerol(20:5(5Z,8Z,11Z,14Z,17Z)/16:1(9Z)) + Digalactosyl-diacylglycerol(18:1(9Z)/16:2(9Z,12Z)) = 1,2-Diacyl-3-O-galactosyl-sn-glycerol(20:5(5Z,8Z,11Z,14Z,17Z)/16:1(9Z)) + 1,2-Diacyl-3-O-galactosyl-sn-glycerol(18:1(9Z)/16:2(9Z,12Z))
